A KEGG ortholog group

[Functional classification]
KEGG Orthology (KO) > Not Included in Pathway or Brite > Unclassified: signaling and cellular processes > Cell growth

Name of this ortholog: stage III sporulation protein AA
KEGG ortholog K06390
Symbol: spoIIIAA

[Genes in model organisms]
Bacillus subtilis subsp. subtilis 168: spoIIIAA

[Cross-references]
COG: COG3854
